ETS1
Organism: Homo sapiens

Complexes listed under this subunit:
- ETS1-PRX1 complex: ETS1, PRRX1 [CORUM; PMID 29275566]
- ETS2-ETS1 complex: ETS1, ETS2 [CORUM, Compleat; PMID 9334186]
- ETS1 x2 [PDB; PDB:3wu0, PDB:3wtz, PDB:3ri4, PDB:1gvj, PDB:3mfk, PDB:2nny]